Pathway: glycerophospholipid metabolism
Organism: Mycobacterium leprae (strain TN)

Class: Membrane lipid metabolism

Member: Glycerol-3-phosphate dehydrogenase [NAD(P)+], gene gpsA (ML1679), UniProt Q9CBR9, EC 1.1.1.94
  dihydroxyacetone phosphate + NADH + H(+) => sn-glycerol 3-phosphate + NAD(+) [RHEA:11092]
  dihydroxyacetone phosphate + NADPH + H(+) => sn-glycerol 3-phosphate + NADP(+) [RHEA:11096]
  Location: Cytoplasm
  Function: Catalyzes the reduction of the glycolytic intermediate dihydroxyacetone phosphate (DHAP) to sn-glycerol 3-phosphate (G3P), the key precursor for phospholipid synthesis.
  Evidence for the pathway: by sequence model
